Organism: Rattus norvegicus
Source: CORUM
Cell line: central nervous system
Purification: affinity chromatography technologies; coimmunoprecipitation
Reference: PMID 17068255

Subunits (2):
- Cacna1a (calcium voltage-gated channel subunit alpha1 A): Voltage-dependent P/Q-type calcium channel subunit alpha-1A
- Kcnma1 (potassium calcium-activated channel subfamily M alpha 1): Calcium-activated potassium channel subunit alpha-1

Complex: BKCA alpha-Cav2.1 channel complex
BKCa-Cav complexes reconstitute a functional "Ca(2+) nanodomain" where Ca(2+) influx through the Cav channel activates BKCa in the physiological voltage range with submillisecond kinetics.
Functions: cation transmembrane transporter activity; cation transport; ion channel activity; response to stimulus; plasma membrane
